stearate biosynthesis III (fungi)

Source: MetaCyc pathway diagram

Identifier: PWY3O-355

Processes:
1. H+ + a palmitoyl-[acp] + a malonyl-[acp] => CO2 + a 3-oxooctadecanoyl-[acp] + acyl-carrier protein
2. NADPH + H+ + a 3-oxooctadecanoyl-[acp] => NADP+ + a (3R)-3-hydroxyoctadecanoyl-[acp]
   catalysed by: 3-oxoacyl-[acyl-carrier-protein] reductase, chloroplastic; Fas
3. a (3R)-3-hydroxyoctadecanoyl-[acp] => H2O + a (2E)-octadec-2-enoyl-[acp]
   catalysed by: Fas; fatty acid synthase, β subunit
4. a (2E)-octadec-2-enoyl-[acp] + H+ + NADPH => NADP+ + a stearoyl-[acp]
5. coenzyme A + a stearoyl-[acp] => stearoyl-CoA + acyl-carrier protein
   catalysed by: fatty acid synthase, β subunit
6. H2O + stearoyl-CoA => H+ + coenzyme A + stearate
   catalysed by: acyl-CoA thioesterase 1, cytosolic; lauroyl-CoA thioesterase [multifunctional]; ZAP128 [mitochondrial matrix]; acyl-CoA thioesterase 4, proxisomal [peroxisome]
